Complex: Cx43-Trim21 complex
Species: Rattus norvegicus
Database: CORUM
Description: Through the examinations of Cx43 assemblies under nondenaturing conditions, the results suggests that the Cx43/Trim21 complex is an active participant of GJ ubiquitylation and turnover. Cx43 phosphorylation, not association with TRIM21 alone, regulates GJ ubiquitylation.
Synonyms: Gja1-Trim21 complex
Functions: regulation of gap junction assembly; protein ubiquitination; gap junction
Cell line: C6 rat glioma (C6) cells
Purification: coimmunoprecipitation; molecular sieving
Reference: PMID 23106098

Subunits (2):
- Gja1 (gap junction protein, alpha 1): Gap junction alpha-1 protein
- Trim21 (tripartite motif-containing 21): Protein Trim21
